MNXR188303: B-ketoacyl synthetase (Anteiso-C19:0)

Reaction: 7 malonyl-CoA + (2S)-2-methylbutanoyl-CoA + 14 NADPH = 7 CO2 + 14 NADP(+) + 8 CoA + Fatty Acid (Anteiso-C19:0) + 6 H2O
Not balanced or not checked.
Compounds:
- malonyl-CoA (MNXM1106093; chebi:57384), C24H33N7O19P3S, charge -5, SMILES CC(C)(COP(=O)([O-])OP(=O)([O-])OC[C@H]1O[C@@H](N2C=NC3=C2N=CN=C3N)[C@H](O)[C@@H]1OP(=O)([O-])[O-])[C@@H](O)C(=O)NCCC(=O)NCCSC(=O)CC(=O)[O-]
- (2S)-2-methylbutanoyl-CoA (MNXM1364163; chebi:88166), C26H40N7O17P3S, charge -4, SMILES CC[C@H](C)C(=O)SCCNC(=O)CCNC(=O)[C@H](O)C(C)(C)COP(=O)([O-])OP(=O)([O-])OC[C@H]1O[C@@H](N2C=NC3=C2N=CN=C3N)[C@H](O)[C@@H]1OP(=O)([O-])[O-]
- NADPH (MNXM738702; chebi:57783), C21H26N7O17P3, charge -4, SMILES NC(=O)C1=CN([C@@H]2O[C@H](COP(=O)([O-])OP(=O)([O-])OC[C@H]3O[C@@H](N4C=NC5=C4N=CN=C5N)[C@H](OP(=O)([O-])[O-])[C@@H]3O)[C@@H](O)[C@H]2O)C=CC1
- CO2 (MNXM13; chebi:16526), CO2, charge 0, SMILES O=C=O
- NADP(+) (MNXM5; chebi:58349), C21H25N7O17P3, charge -3, SMILES NC(=O)C1=CC=C[N+]([C@@H]2O[C@H](COP(=O)([O-])OP(=O)([O-])OC[C@H]3O[C@@H](N4C=NC5=C4N=CN=C5N)[C@H](OP(=O)([O-])[O-])[C@@H]3O)[C@@H](O)[C@H]2O)=C1
- CoA (MNXM727276; chebi:57287), C21H32N7O16P3S, charge -4, SMILES CC(C)(COP(=O)([O-])OP(=O)([O-])OC[C@H]1O[C@@H](N2C=NC3=C2N=CN=C3N)[C@H](O)[C@@H]1OP(=O)([O-])[O-])[C@@H](O)C(=O)NCCC(=O)NCCS
- Fatty Acid (Anteiso-C19:0) (MNXM92313; biggM:fa19a)
- H2O (WATER; mnx:WATER), H2O, charge 0, SMILES [H]O[H]

The same reaction in each source database:
- BiGG KAS19SA (B-ketoacyl synthetase (Anteiso-C19:0)): 7 CO2 CO2 + 8 Coenzyme A + 6 H2O H2O + 14 Nicotinamide adenine dinucleotide phosphate + Fatty Acid (Anteiso-C19:0) = 20 H+ + 7 Malonyl CoA C24H33N7O19P3S + 14 Nicotinamide adenine dinucleotide phosphate - reduced + 2-Methylbutanoyl-CoA
- ModelSEED rxn10863 (b-ketoacyl synthetase (Anteiso-C19:0); KAS19SA): 14 NADPH + 20 H+ + 7 Malonyl-CoA + 2-Methylbutyryl-CoA = 6 H2O + 14 NADP + 8 CoA + 7 CO2 + Fatty Acid (Anteiso-C19:0)
